Rragc, Ras-related GTP binding C (Mus musculus)

Lipid-related gene in the LIPID MAPS Proteome Database (LMP004667). Gene ID 54170. UniProt Q99K70.

Synonyms: AU041672; Gtr2; RAGC; TIB929; YGR163W
Map Location: 4 4 D
Function: Guanine nucleotide-binding protein forming heterodimeric Rag complexes required for the amino acid-induced relocalization of mTORC1 to the lysosomes and its subsequent activation by the GTPase RHEB. This is a crucial step in the activation of the TOR signaling cascade by amino acids (By similarity).
Similarity: Belongs to the GTR/RAG GTP-binding protein family.
Subcellular Location: Cytoplasm . Nucleus {ECO:0000250}. Lysosome . Note=Predominantly cytoplasmic. May shuttle between the cytoplasm and nucleus, depending on the bound nucleotide state of associated RRAGA (By similarity).
Subunit: Forms a heterodimer with RRAGA, in a sequence-independent manner, and RRAGB. Heterodimerization stabilizes proteins of the heterodimer. In complex with RRAGA or RRAGB, interacts with RPTOR; this interaction is particularly efficient with GTP-loaded RRAGB and GDP-loaded RRAGC. Interacts with NOL8. Interacts with SH3BP4; the interaction with this negative regulator is most probably direct, preferentially occurs with the inactive GDP-bound form of RRAGB, is negatively regulated by amino acids and prevents interaction with RPTOR (By similarity).
Tissue Specificity: Expressed most abundantly in kidney. Moderately expressed in brain, ovary, and testis, and detected at lower levels in heart, liver, and muscle. Not detected in lung, spleen, and small intestine. Widely expressed in tumor cells, with expression being specifically up-regulated in highly metastatic cells.
GO function: GDP binding (ISS); GTPase activity (ISS); GTP binding (ISS); protein heterodimerization activity (ISS)
GO process: GTP catabolic process (ISS); positive regulation of TOR signaling (ISS)
GO component: cytoplasm (ISS); lysosome (ISS); nucleus (ISS)
Domains: Gtr1_RagA; P-loop containing nucleoside triphosphate hydrolase